Maternal Subclinical Hypothyroidism in Rats Impairs Spatial Learning and Memory in Offspring by Disrupting Balance of the TrkA/p75NTR Signal Pathway
Maternal Subclinical Hypothyroidism in Rats Impairs Spatial Learning and Memory in Offspring by Disrupting Balance of the TrkA/p75NTR Signal Pathway. Fan Zhang, et al. Mol Neurobiol. 2021;58(9):4237-4250. PMC8487421, F8

Effects of SCH and OHT on NGF-mediated TrkA and p75NTRsignaling pathway. NGF induces TrkA signaling pathway to increase neuronal proliferation. Pro-NGF, the precursor protein of NGF, can combine with p75NTR preferentially to enhance neuronal apoptosis. CREB, cAMP response element-binding protein; JNK, C-Jun N-terminal kinase; NGF, nerve growth factor; OHT, overt hypothyroidism; p75NTR, p75 neurotrophin receptor; SCH, subclinical hypothyroidism; TrkA, tropomyosin-related kinase A
